A drug group

## Class
  Anti-allergic agent
  DG01557  Histamine receptor antagonist
  DG01482  Histamine receptor H1 antagonist

The drug group described above: Azatadine
KEGG drug group DG01112

## Members
  D07482  Azatadine (INN)
  D00662  Azatadine maleate (USP)

## Comment
  ATC code: R06AX09
